RAR-RXR (Retinoic acid recepto - retinoid X receptor)
Signalling relations curated in SPIKE. Organism: Homo sapiens.
In the absence of ligand, DNA-bound RXR/RARA represses transcription by recruiting the corepressors NCOR1, SMRT, and histone deacetylase . When ligand binds to the complex, it induces a conformational change allowing the recruitment of coactivators, histone acetyltransferases, and the basic transcription machinery. 

Complex with members: RARA, RXRA
Downstream: RAR-RXR inhibits (-) ABCC3 by transcription regulation [Chen 2007, PMID 17272513]